Regulator: SKI (SKI proto-oncogene)
Species: Homo sapiens
Database: CollecTRI2
Regulator class: DNA-binding transcription factor
Content: signed links from curated resources and from text mining of abstracts (ExTRI2); counts in brackets are statements of an increase or a decrease

Activated targets (33):
- SPP1 (secreted phosphoprotein 1): ExTRI2; PMID 24887307
- SIAH2 (siah E3 ubiquitin protein ligase 2): ExTRI2 (2 up, 0 down); PMID 20691163
- IL6 (interleukin 6): ExTRI2; PMID 35339646
- GFAP (glial fibrillary acidic protein): ExTRI2; PMID 29236326
- FHL2 (four and a half LIM domains 2): TRRUST; PMID 14583455
- AKT1 (AKT serine/threonine kinase 1): ExTRI2; PMID 31746363
- MYL3 (myosin light chain 3): ExTRI2; PMID 7659522
- MYOG (myogenin): ExTRI2 (6 up, 0 down); PMID 9371722, 19008232, 20029376, 8573720, 1846665
- POU5F1 (POU class 5 homeobox 1): ExTRI2; PMID 27734340
- SOX2 (SRY-box transcription factor 2): ExTRI2; PMID 27734340
- BAX (BCL2 associated X, apoptosis regulator): ExTRI2; PMID 35069846, 27039037
- IL1B (interleukin 1 beta): ExTRI2; PMID 35339646
- MDM2 (MDM2 proto-oncogene): ExTRI2, TRRUST (3 up, 0 down); PMID 22411991
- SHH (sonic hedgehog signaling molecule): ExTRI2; PMID 27734340
- GLI2 (GLI family zinc finger 2): ExTRI2; PMID 27734340
- HDAC3 (histone deacetylase 3): ExTRI2; PMID 20691163
- IGF1R (insulin like growth factor 1 receptor): ExTRI2; PMID 20029376
- MYOD1 (myogenic differentiation 1): ExTRI2 (2 up, 0 down); PMID 8573720, 1846665
- CCND1 (cyclin D1): ExTRI2; PMID 29236326
- TNF (tumor necrosis factor): ExTRI2; PMID 35339646
- NES (nestin): ExTRI2; PMID 9284043
- CKM (creatine kinase, M-type): ExTRI2; PMID 7659522
- PCNA (proliferating cell nuclear antigen): ExTRI2; PMID 29236326
- CDH1 (cadherin 1): ExTRI2 (2 up, 0 down); PMID 29570207
- ISYNA1 (inositol-3-phosphate synthase 1): ExTRI2; PMID 35339646
- IGF2 (insulin like growth factor 2): ExTRI2; PMID 20029376
- CD24 (CD24 molecule): ExTRI2; PMID 27734340
- NFIC (nuclear factor I C): ExTRI2; PMID 15047811
- TP63 (tumor protein p63): ExTRI2; PMID 31954175
- MMP9 (matrix metallopeptidase 9): ExTRI2 (4 up, 0 down); PMID 30488595
- MITF (melanocyte inducing transcription factor): ExTRI2; PMID 14583455, 15986136
- CD44 (CD44 molecule (IN blood group)): ExTRI2; PMID 27734340
- CDK4 (cyclin dependent kinase 4): ExTRI2; PMID 29236326

Repressed targets (35):
- BCL11B (BCL11 transcription factor B): ExTRI2 (0 up, 2 down); PMID 22334647
- CDC25A (cell division cycle 25A): ExTRI2; PMID 11781823
- CDKN1A (cyclin dependent kinase inhibitor 1A): ExTRI2 (1 up, 5 down); PMID 17592292, 14583455, 20404506, 12793438, 19008232, 21211030
- COL1A2 (collagen type I alpha 2 chain): ExTRI2 (1 up, 2 down); PMID 24641900
- CYP26A1 (cytochrome P450 family 26 subfamily A member 1): ExTRI2; PMID 23441061
- GLI1 (GLI family zinc finger 1): ExTRI2; PMID 12435627
- IL2 (interleukin 2): ExTRI2; PMID 22707713
- ITGAE (integrin subunit alpha E): ExTRI2 (0 up, 2 down); PMID 32612153
- JUNB (JunB proto-oncogene, AP-1 transcription factor subunit): ExTRI2; PMID 10485843
- MEOX2 (mesenchyme homeobox 2): ExTRI2 (2 up, 1 down); PMID 24155330
- MMP13 (matrix metallopeptidase 13): ExTRI2 (0 up, 2 down); PMID 32198114
- MMP3 (matrix metallopeptidase 3): ExTRI2 (0 up, 2 down); PMID 32198114
- MSTN (myostatin): ExTRI2; PMID 20029376
- MXD1 (MAX dimerization protein 1): ExTRI2; PMID 11781823
- MYC (MYC proto-oncogene, bHLH transcription factor): ExTRI2 (1 up, 1 down); PMID 19845874, 20404506
- NRCAM (neuronal cell adhesion molecule): ExTRI2 (1 up, 1 down); PMID 14583455, 21685371, 15986136
- ODC1 (ornithine decarboxylase 1): ExTRI2; PMID 10049357
- PTK2 (protein tyrosine kinase 2): ExTRI2; PMID 30488595
- PXN (paxillin): ExTRI2; PMID 30488595
- RB1 (RB transcriptional corepressor 1): ExTRI2; PMID 11781823
- RORC (RAR related orphan receptor C): ExTRI2; PMID 29219146, 31398665, 29072299
- RUNX1 (RUNX family transcription factor 1): ExTRI2; PMID 29471413
- SERPINE1 (serpin family E member 1): ExTRI2 (2 up, 2 down); PMID 10811875, 19845874, 20404506, 28398634, 25955797
- SMAD2 (SMAD family member 2): ExTRI2 (0 up, 2 down); PMID 10705283, 12793438, 12034730
- SMAD3 (SMAD family member 3): ExTRI2 (0 up, 3 down); PMID 19874315, 12793438
- SMAD4 (SMAD family member 4): ExTRI2 (0 up, 3 down); PMID 12764135, 10705283, 12793438
- SMAD7 (SMAD family member 7): ExTRI2, HTRI, IntAct, DoRothEA_A (0 up, 11 down); PMID 15128733, 19032343, 16442497, 19875456, 28652077
- SMURF2 (SMAD specific E3 ubiquitin protein ligase 2): ExTRI2; PMID 16625151
- SOX10 (SRY-box transcription factor 10): ExTRI2; PMID 29227283
- SPI1 (Spi-1 proto-oncogene): ExTRI2; PMID 17621263
- SREBF1 (sterol regulatory element binding transcription factor 1): ExTRI2; PMID 20029376
- TGFB1 (transforming growth factor beta 1): ExTRI2 (0 up, 11 down); PMID 17592292, 19874315, 12716897, 24736733, 34177429, 30883014, 19875456, 23023332 and 2 more
- TP53 (tumor protein p53): ExTRI2 (0 up, 4 down); PMID 21149449, 22411991
- YAP1 (Yes1 associated transcriptional regulator): ExTRI2; PMID 25670202
- ZEB2 (zinc finger E-box binding homeobox 2): ExTRI2 (0 up, 3 down); PMID 24155330

Targets with no sign in the literature, given a positive sign by the database's default rules (9):
- EPHX2 (epoxide hydrolase 2): ExTRI2; PMID 10094477
- HNRNPK (heterogeneous nuclear ribonucleoprotein K): ExTRI2; PMID 30249787
- HAO1 (hydroxyacid oxidase 1): ExTRI2; PMID 11309194
- PARP1 (poly(ADP-ribose) polymerase 1): ExTRI2; PMID 35069846
- CCN2 (cellular communication network factor 2): ExTRI2; PMID 28398634
- SAMD3 (sterile alpha motif domain containing 3): ExTRI2; PMID 29570207
- CDKN2B (cyclin dependent kinase inhibitor 2B): ExTRI2; PMID 28398634
- PAX3 (paired box 3): IntAct; PMID 26977879
- BCL2 (BCL2 apoptosis regulator): ExTRI2; PMID 35069846
